L-Prolinylglycine (cpd15551) in ModelSEED biochemistry

formula C7H14N2O3, charge 0, mass 171.0; SMILES O=C([O-])CNOC[C@@H]1CCC[NH2+]1; InChIKey XASIIFOIMAXKBF-LURJTMIESA-N

MetaCyc CPD0-2182; BiGG progly

Formed in:
- H2O [inside] + ATP [inside] + L-Prolinylglycine [outside] => ADP [inside] + Phosphate [inside] + H+ [inside] + L-Prolinylglycine [inside] (rxn09189)
- L-Prolinylglycine [inside] <=> L-Prolinylglycine [outside] (rxn09190)
Consumed in:
- H2O + L-Prolinylglycine => Glycine + 2 H+ + L-Proline (rxn08133, EC 3.4.11.2)